Organism: Halobacterium salinarum (strain ATCC 700922 / JCM 11081 / NRC-1) (Halobacterium halobium)

Member: Succinate dehydrogenase hydrophobic membrane anchor subunit, gene sdhD (VNG_1310G), UniProt Q9HQ63
  Cofactors: heme
  Location: Cell membrane; Multi-pass membrane protein
  Function: Membrane-anchoring subunit of succinate dehydrogenase (SDH).

Sub-pathway: (S)-malate from fumarate
Step 1 of 1: Fumarate hydratase class II, gene fumC (VNG_1356G), UniProt Q9HQ29, EC 4.2.1.2
  (S)-malate = fumarate + H2O [RHEA:12460]
  Location: Cytoplasm
  Evidence for the pathway: by sequence model

Sub-pathway: succinate from succinyl-CoA (ligase route)
Step 1 of 1: Succinate--CoA ligase [ADP-forming] subunit beta, gene sucC (VNG_1541G), UniProt Q9HPP1, EC 6.2.1.5
  succinyl-CoA + ADP + phosphate => succinate + ATP + CoA [RHEA:17661]
  succinyl-CoA + GDP + phosphate => GTP + succinate + CoA [RHEA:22120]
  Cofactors: Mg(2+)
  Function: Succinyl-CoA synthetase functions in the citric acid cycle (TCA), coupling the hydrolysis of succinyl-CoA to the synthesis of either ATP or GTP and thus represents the only step of substrate-level phosphorylation in the TCA. The beta subunit provides nucleotide specificity of the enzyme and binds the substrate succinate, while the binding sites for coenzyme A and phosphate are found in the alpha subunit.
  Evidence for the pathway: by sequence model

Pathway: tricarboxylic acid cycle (carbohydrate metabolism) in Halobacterium salinarum (strain ATCC 700922 / JCM 11081 / NRC-1) (Halobacterium halobium).
